A drug

Properties
* Formula: C23H28N8
* Exact mass: 416.2437
* Mol weight: 416.52

Efficacy
* Antihypertensive, Angiotensin II receptor antagonist

Targets
* AGTR1

Pathways of the targets
* Neuroactive ligand-receptor interaction (hsa04080)
* Adrenergic signaling in cardiomyocytes (hsa04261)
* Vascular smooth muscle contraction (hsa04270)
* Renin-angiotensin system (hsa04614)

Interactions
* DDI search

Class
* Cardiovascular agent
* DG01925  Renin-angiotensin system inhibitor
* DG01495  Angiotensin II receptor antagonist
* DG03231  Antihypertensive
* DG01495  Angiotensin II receptor antagonist

This drug is Forasartan (USAN/INN).
KEGG drug D04243

Classification
* Drug groups > Cardiovascular agent > DG01925  Renin-angiotensin system inhibitor > DG01495  Angiotensin II receptor antagonist
* Drug groups > Cardiovascular agent > DG03231  Antihypertensive > DG01495  Angiotensin II receptor antagonist
* Target-based classification of drugs > G Protein-coupled receptors > Rhodopsin family > Angiotensin > AGTR1

Cross-references
* CAS: 145216-43-9
* PubChem: 47206189
* ChEBI: 141552
* LigandBox: D04243
* NIKKAJI: J557.449H
